Target: DDHD1
Organism: Homo sapiens
Identifier: Q8NEL9
Protein name: Phospholipase DDHD1

Regulation collected from pathway and interaction resources:
- CDK5 (Cyclin-dependent kinase 5) acts on DDHD1 [PhosphoSite; PMID 34089703]
- CSNK2A1 (Casein kinase II subunit alpha) inhibits DDHD1 [PhosphoSite, SIGNOR; PMID 11328814]
- MAPK1 (Mitogen-activated protein kinase 1) acts on DDHD1 [SIGNOR, iPTMnet; PMID 11328814]
- PPP2CA (Serine/threonine-protein phosphatase 2A catalytic subunit alpha isoform) activates DDHD1 [SIGNOR; PMID 11328814]
- Signalling regulators without a cited paper, each acts on DDHD1: CDK1 [PhosphoSite]
- AR (Androgen receptor) regulates transcription of DDHD1 [HTRIdb; PMID 20610535]
- STAT6 (Signal transducer and activator of transcription 6) regulates transcription of DDHD1 [PAZAR; PMID 21828071]
- Phosphorylation at Ser8 by CDK1 [PhosphoSite]
- Phosphorylation at Ser11 by CDK1 [PhosphoSite]; CDK5 [PhosphoSite]
- Phosphorylation at Ser92 by CSNK2A1 [SIGNOR; PMID 11328814]
- Phosphorylation at Ser104 by CSNK2A1 [PhosphoSite, SIGNOR; PMID 11328814]
- Dephosphorylation at Ser711 by PPP2CA [SIGNOR; PMID 11328814]
- Phosphorylation at Ser711 by CSNK2A1 [SIGNOR; PMID 11328814]; PPP2CA [SIGNOR; PMID 11328814]
- Dephosphorylation at Ser727 by PPP2CA [SIGNOR; PMID 11328814]
- Phosphorylation at Ser727 by MAPK1 [SIGNOR; PMID 11328814]; PPP2CA [SIGNOR; PMID 11328814]; CDK1 [PhosphoSite]; CDK5 [PhosphoSite]

Intercellular roles and location: intracellular, transmembrane